Relations of Homo sapiens MIR3200 in Comparative Toxicogenomics Database, through Pathway Commons

MIR3200 is affected by beryllium sulfate [PMID 33197057]; doxorubicin [PMID 26842497].